CENPA: pathway-derived functional interactions
Reactome functional interaction network. Organism: Homo sapiens.

CENPA acts on and is acted on by [activation, same complex, shared input] AURKB, BIRC5, CDCA8, INCENP.
CENPA is acted on by [activation] AURKA.
CENPA is acted on by [catalysis, same complex, shared input] PLK1.
CENPA is acted on by [catalysis] CCNB1, CCNB2, CDK1, ESPL1.
CENPA is functionally linked, without direction, to [same complex, same reaction, shared input] CDC42, DIAPH2.
CENPA is functionally linked, without direction, to [same complex, shared input] AHCTF1, B9D2, BUB1, BUB1B, BUB3, CDC20, CDCA5, CENPC, CENPE, CENPF, CENPH, CENPI, CENPK, CENPL, CENPM, CENPN, CENPO, CENPP, CENPQ, CENPS, CENPT, CENPU, CENPW, CENPX, CKAP5, CLASP1, CLASP2, CLIP1, DSN1, DYNC1H1, DYNC1I1, DYNC1I2, DYNC1LI1, DYNC1LI2, DYNLL1, DYNLL2, EML4, ERCC6L, ITGB3BP, KIF18A, KIF2A, KIF2B, KIF2C, KNL1, KNTC1, MAD1L1, MAD2L1, MAPRE1, MIS12, MIS18A, MIS18BP1, NDC80, NDE1, NDEL1, NSL1, NUDC, NUF2, NUP107, NUP133, NUP160, NUP37, NUP43, NUP85, NUP98, OIP5, PAFAH1B1, PDS5A, PDS5B, PMF1, PPP1CC, RAD21, RANBP2, RANGAP1, RCC2, RPS27, RSF1, SEC13, SEH1L, SGO1, SGO2, SKA1, SKA2, SMARCA5, SMC1A, SMC3, SPC24, SPC25, SPDL1, STAG1, STAG2, TAOK1, WAPL, XPO1, ZW10, ZWILCH, ZWINT.
CENPA is functionally linked, without direction, to [same complex] H4C1, HJURP, NPM1, RBBP4, RBBP7, RUVBL1.
CENPA is functionally linked, without direction, to [same reaction] PEBP1.